C1ra: innate immunity interactions
Curated in InnateDB. Organism: Mus musculus.

Irf1 interacts with C1ra (transcriptional regulation; Irf1 dna, C1ra dna). electrophoretic mobility supershift assay, keratinocyte, PMID 17159910